PMR1 (SGD:S000003135)
Organism: Saccharomyces cerevisiae S288C
Type: Gene Ontology causal activity model

Annotated activities:
- PMR1 has P-type calcium transporter activity [PMID 1379856]
- PMR1 has P-type manganese transporter activity [PMID 10801856]
- PMR1 has calcium ion binding [PMID 10545175]
- PMR1 acts in calcium ion transport [PMID 10545175]
- PMR1 acts in manganese ion transport [PMID 10801856]
- PMR1 acts in intracellular manganese ion homeostasis [PMID 29632074]
- PMR1 acts in intracellular calcium ion homeostasis [PMID 23569283]
- PMR1 acts in macroautophagy [PMID 19793921]
Other statements:
- PMR1 (located in Golgi membrane) [PMID 9092527]